phosphinomethylmalate isomerase
Rhea reaction RHEA:49504

Enzyme classification: EC 4.2.1.166, phosphinomethylmalate isomerase
Equation: phosphinomethylmalate = phosphinomethylisomalate
Participants:
- phosphinomethylmalate [2-phosphinomethylmalate(3−)]: CHEBI:91181; formula C5H6O7P, charge -3; SMILES O=C([O-])CC(O)(C[PH](=O)[O-])C(=O)[O-]
- phosphinomethylisomalate [phosphinomethylisomalate(3−)]: CHEBI:131650; formula C5H6O7P, charge -3; SMILES O=C([O-])C(O)C(C[PH](=O)[O-])C(=O)[O-]
Reaction SMILES (left to right): [H]P(=O)([O-])CC(O)(CC(=O)[O-])C(=O)[O-]>>O=C([O-])C(O)C(C[PH](=O)[O-])C(=O)[O-]
Status: approved, chemically balanced.
Cross-references: MetaCyc RXN-10830; KEGG R11408
Comment: Multi-step reaction: RHEA:49508 + RHEA:49512

Enzymes curated in Swiss-Prot (1 proteins, 1 organisms):
- Streptomyces viridochromogenes (strain DSM 40736 / JCM 4977 / BCRC 1201 / Tue 494): pmi, Phosphinomethylmalate isomerase (D9XF46; physiological direction left-to-right; curator inference; PMID:11472937)

Literature: PMID:11472937
